Curated chemical-gene interactions, Comparative Toxicogenomics Database
Organism: Ovis aries

The compound affects the activity of protein:
- PTGS1 (PMID 20024105)

The compound analog affects the activity of protein:
- PTGS1 (PMID 20024105)

Interactions in context:
- the compound inhibits the reaction [[PTGS1 protein results in increased metabolism of 5-phenylpent-4-enyl-1-hydroperoxide] which results in increased chemical synthesis of 5-phenylpent-4-enyl-1-ol] (PMID 12538810)

Compound: Acetaminophen (MeSH D000082)
